Reaction: ACYL-COA + NADP(+) + Saturated-Fatty-Acyl-CoA = TRANS-D2-ENOYL-COA + NADPH
Not balanced or not checked.
Compounds:
- ACYL-COA (MNXM491059; seedM:cpd22234), C22H31N7O17P3S*, charge -4, SMILES [*]C(=O)SCCNC(=O)CCNC(=O)[C@H](O)C(C)(C)COP(=O)([O-])OP(=O)([O-])OC[C@H]1O[C@@H](N2C=NC3=C(N)N=CN=C32)[C@H](O)[C@@H]1OP(=O)([O-])[O-]
- NADP(+) (MNXM5; chebi:58349), C21H25N7O17P3, charge -3, SMILES NC(=O)C1=CC=C[N+]([C@@H]2O[C@H](COP(=O)([O-])OP(=O)([O-])OC[C@H]3O[C@@H](N4C=NC5=C4N=CN=C5N)[C@H](OP(=O)([O-])[O-])[C@@H]3O)[C@@H](O)[C@H]2O)=C1
- Saturated-Fatty-Acyl-CoA (MNXM728071; seedM:cpd28168), C25H37N7O17P3S*, charge -4, SMILES [*]CCCC(=O)SCCNC(=O)CCNC(=O)[C@H](O)C(C)(C)COP(=O)([O-])OP(=O)([O-])OC[C@H]1O[C@@H](N2C=NC3=C(N)N=CN=C32)[C@H](O)[C@@H]1OP(=O)([O-])[O-]
- TRANS-D2-ENOYL-COA (MNXM683727; seedM:cpd28232), C25H35N7O17P3S*, charge -4, SMILES [*]C/C=C/C(=O)SCCNC(=O)CCNC(=O)[C@H](O)C(C)(C)COP(=O)([O-])OP(=O)([O-])OC[C@H]1O[C@@H](N2C=NC3=C(N)N=CN=C32)[C@H](O)[C@@H]1OP(=O)([O-])[O-]
- NADPH (MNXM738702; chebi:57783), C21H26N7O17P3, charge -4, SMILES NC(=O)C1=CN([C@@H]2O[C@H](COP(=O)([O-])OP(=O)([O-])OC[C@H]3O[C@@H](N4C=NC5=C4N=CN=C5N)[C@H](OP(=O)([O-])[O-])[C@@H]3O)[C@@H](O)[C@H]2O)C=CC1

The same reaction in each source database:
- ModelSEED: NADP + ACYL-COA + Saturated-Fatty-Acyl-CoA = NADPH + TRANS-D2-ENOYL-COA

Names: Trans-2-enoyl-CoA reductase (NADPH); TRANSENOYLCOARED-RXN.m; trans-2-enoyl-CoA reductase (NADPH)
EC numbers: 1.3.1.38 (trans-2-enoyl-CoA reductase (NADPH))
Source identifiers: ModelSEED rxn29920
MetaNetX MNXR179096
